Possible Homo sapiens genes, matched automatically to the figure's text: LBP, CD14, TLR4
Possible Mus musculus genes, matched automatically to the figure's text: Lbp, Cd14, Ps

Caption: Summary of the inhibitory actions of high-dose LBP. (I) LBP mediates LPS transfer to lipoproteins and (2) chylomicrons, which sequesters LPS, attenuates its stimulatory effects, and leads to its intestinal excretion via the liver–bile duct pathway. (3) LBP supresses the transfer of LPS to membrane-bound CD14 (mCD14) and subsequently to TLR4–MD2. (4) LBP facilitates the binding of a series of phosphatidylinositides (PtdIns) and phosphatidylserine (PS) to mCD14, and this inhibits LPS–mCD14 binding and LPS-induced responses. (5) LBP can also cause the dissociation of LPS from mCD14. (6) The LBP–LPS complex may also remain associated with mCD14 to form a ternary LBP–LPS–mCD14 complex that does not trigger signalling and is eventually internalised. (7) Cellular uptake may also proceed by a CD14-independent pathway. (8) LBP can inhibit the transfer of LPS from soluble CD14 (sCD14) to soluble MD2 (sMD2). (9) LBP can bind and intercalate into LPS aggregates, which has an inhibitory effect. The LBP–LPS complex cannot intercalate into the membrane, cannot bind LPS into the membrane and cannot interact with membrane-bound LBP. LBP can also mediate the crosslinking of several layers of lipid A, thereby decreasing its accessibility. It has also been proposed that by opsonising LPS aggregates at high density, LBP causes steric hindrance to other molecules such as CD14.
Paper: The Role of Lipopolysaccharide-Induced Cell Signalling in Chronic Inflammation. Martin J. Page, et al. Chronic Stress (Thousand Oaks). 2022 Jan-Dec;6:24705470221076390. PMC8829728, F4
Pathway figure: Lipopolysaccharide-Induced Cell Signalling in Chronic Inflammation
